Impg1 (MGI:MGI:1926876)
Organism: Mus musculus
Type: Gene Ontology causal activity model

Annotated activities:
- Impg1 acts causally upstream of or within extracellular matrix organization [mutant phenotype: PMID 32265257]
Other statements:
- Impg1 (located in interphotoreceptor matrix) [direct assay: PMID 32265257]